# Kidney tissues
Organism: Homo sapiens
Source: UniProt tissue, tissue

Members (4):
ADM, EIF2AK2, NAMPT, PLCD4